Complex: SMAD4-SMAD2-SMAD3 complex
Species: Homo sapiens
Database: CORUM
Description: Formation of complex is dependent on TGFbeta. TIF1gamma selectively binds receptor-posphorylated SMAD2 and SMAD3 in competition with SMAD4.
Functions: nucleus; regulation of DNA-templated transcription; transforming growth factor beta receptor signaling pathway
Cell line: HeLa-S3 cells, COS-1 cells
Purification: affinity chromatography technology; anti bait coimmunoprecipitation
Reference: PMID 16751102

Subunits (3):
- SMAD2 (SMAD family member 2): Mothers against decapentaplegic homolog 2
- SMAD3 (SMAD family member 3): Mothers against decapentaplegic homolog 3
- SMAD4 (SMAD family member 4): Mothers against decapentaplegic homolog 4
